Lipoprotein biosynthesis (signal peptide cleavage) in Aquifex aeolicus (strain VF5)

Class: Protein modification

Member: Lipoprotein signal peptidase, gene lspA (aq_1837), UniProt O67692, EC 3.4.23.36
  Release of signal peptides from bacterial membrane prolipoproteins. Hydrolyzes -Xaa-Yaa-Zaa-|-(S,diacylglyceryl)Cys-, in which Xaa is hydrophobic (preferably Leu), and Yaa (Ala or Ser) and Zaa (Gly or Ala) have small, neutral side chains.
  Location: Cell inner membrane; Multi-pass membrane protein
  Evidence for the pathway: by sequence model
